Regulator: GATA2 (GATA binding protein 2)
Organism: Homo sapiens
Source: CollecTRI2
Regulator class: DNA-binding transcription factor
Content: signed links from curated resources and from text mining of abstracts (ExTRI2); counts in brackets are statements of an increase or a decrease

Activated targets (175):
- SULT2A1: ExTRI2, TRRUST (5 up, 0 down); PMID 22865859, 32413787
- ADCYAP1 (adenylate cyclase activating polypeptide 1): ExTRI2, NTNU Curated (4 up, 0 down); PMID 24018543
- CTSH: DoRothEA_A; PMID 22951020
- CARTPT: ExTRI2 (2 up, 0 down); PMID 29275211
- HOXA9: ExTRI2; PMID 25907033
- CSF2: CytReg (3 up, 0 down); PMID 17283044
- MAOA: ExTRI2 (3 up, 0 down); PMID 25810277
- IL6: ExTRI2 (2 up, 0 down); PMID 36072552
- RAG1 (recombination activating 1): TFactS
- ELK1: ExTRI2; PMID 25707769
- FCER1A: ExTRI2, TRRUST, NTNU Curated, Pavlidis2021, DoRothEA_A (11 up, 0 down); PMID 24639354, 25801432, 26297757, 30537419, 37154775, 18846228
- WT1: ExTRI2, HTRI, TRRUST, TFactS, Pavlidis2021, DoRothEA_A (13 up, 0 down); PMID 19212333, 28114350
- AQP4: ExTRI2 (3 up, 0 down); PMID 35582765, 36328098
- MTNR1A: ExTRI2; PMID 29156748, 37814536
- GH1: ExTRI2; PMID 16133148
- PLCG1: ExTRI2, NTNU Curated; PMID 22390417, 35181392
- LHX3: ExTRI2; PMID 24100213
- NFIL3: ExTRI2; PMID 12023274
- CLDN5: ExTRI2; PMID 31582413
- SMAD5: ExTRI2; PMID 25870111
- HSD3B1: ExTRI2; PMID 28655875
- AMOTL1: DoRothEA_A; PMID 22951020
- CXXC5: ExTRI2; PMID 25805812
- BMP4: ExTRI2, NTNU Curated (7 up, 0 down); PMID 22493062, 18233958, 17166922
- GPBAR1: ExTRI2; PMID 26905203
- RFX6: ExTRI2; PMID 37550764
- TRAF2: ExTRI2; PMID 27765362
- LYL1: ExTRI2, DoRothEA_A (2 up, 0 down); PMID 22951020, 17339418, 12659809, 23000483
- SIRT3: ExTRI2; PMID 19714312
- AQP3: ExTRI2; PMID 36328098
- EPOR: ExTRI2 (2 up, 0 down); PMID 35087776, 29029492
- ABCA4: ExTRI2; PMID 36566289
- MICA: Pavlidis2021 (2 up, 0 down); PMID 27528231
- CCR3: ExTRI2; PMID 23636060
- LY75: ExTRI2; PMID 29343653
- TNFRSF11B: ExTRI2; PMID 29581184
- CYP2C9 (cytochrome P450 family 2 subfamily C member 9): ExTRI2, Pavlidis2021 (2 up, 0 down); PMID 19995889
- MDM2: ExTRI2; PMID 34592889
- TAL1: ExTRI2, TFactS, NTNU Curated (6 up, 0 down); PMID 1396592, 24167708, 23000483, 16011889
- FDPS: DoRothEA_A; PMID 22951020
- ST6GALNAC4: ExTRI2; PMID 37468844
- TPSG1: ExTRI2; PMID 31533351
- TMPRSS2: ExTRI2 (2 up, 0 down); PMID 34950146, 21969603
- RC3H1: ExTRI2, NTNU Curated (2 up, 0 down); PMID 25062971
- KLK2: ExTRI2; PMID 19684615
- MECP2: GOA
- FBXO7: ExTRI2 (2 up, 0 down); PMID 27765362
- CORO1A: ExTRI2; PMID 26876150
- YBX1: ExTRI2, NTNU Curated (2 up, 0 down); PMID 12646178
- CDH2: ExTRI2 (2 up, 0 down); PMID 31194009
- FOXO3 (forkhead box O3): DoRothEA_A; PMID 22951020
- LEPR (leptin receptor): ExTRI2; PMID 28866324
- VWF: TFactS
- ADH1A: ExTRI2, HTRI, TRRUST, GOA, NTNU Curated, DoRothEA_A (4 up, 0 down); PMID 16153155
- HMOX1: GOA
- RUNX1: ExTRI2; PMID 18184866, 33911178
- ABO: ExTRI2; PMID 25523606
- CHST2: ExTRI2, NTNU Curated (2 up, 0 down); PMID 18849568
- KDR: ExTRI2, GOA, GEREDB (6 up, 0 down); PMID 22499991, 17166922, 12799070, 19242469, 29872538, 11098056, 35508511
- CACNA1S (calcium voltage-gated channel subunit alpha1 S): ExTRI2, TFactS (2 up, 0 down); PMID 11956331
- IGF2: ExTRI2 (2 up, 0 down); PMID 25670076, 25670080
- MSX1: ExTRI2; PMID 24844359
- CPA3: TFactS
- GREM1: ExTRI2; PMID 35643321
- ERVW-1: TRRUST; PMID 15888734
- GRB10: ExTRI2 (2 up, 0 down); PMID 25784556
- CKM: ExTRI2; PMID 15930130
- MMP2: ExTRI2, NTNU Curated (5 up, 0 down); PMID 14512418, 17079677
- VCAM1: ExTRI2, GOA (2 up, 0 down); PMID 36624938, 12493764
- P2RX4: ExTRI2 (2 up, 0 down); PMID 19953327
- HES1: ExTRI2 (2 up, 0 down); PMID 18840712, 23998601
- ANGPT1: ExTRI2; PMID 18308945
- NKX2-2: ExTRI2; PMID 35815619
- PECAM1: ExTRI2, HTRI, TRRUST, NTNU Curated, DoRothEA_A (3 up, 0 down); PMID 9028949, 26238489
- PDE9A: Pavlidis2021; PMID 17679089
- KIT: ExTRI2, NTNU Curated, Pavlidis2021 (15 up, 1 down); PMID 18243117, 20833840, 26660446, 21450902, 26297757, 25801432, 25855601, 21636540
- LMX1B: ExTRI2; PMID 14973276
- CHGA: ExTRI2; PMID 35289315
- BDNF: ExTRI2; PMID 32867562
- KLF1: ExTRI2, SIGNOR (3 up, 0 down); PMID 8195185, 18448565
- ST6GALNAC5: ExTRI2 (3 up, 0 down); PMID 37468844
- CSF1R: ExTRI2; PMID 19528235
- SMAD1: ExTRI2 (2 up, 0 down); PMID 25870111
- HBG1: ExTRI2, GEREDB (3 up, 0 down); PMID 11167015, 16867900
- WLS: ExTRI2 (2 up, 0 down); PMID 28114350
- IL4: ExTRI2, CytReg (5 up, 0 down); PMID 15739164, 21454593, 25801432, 8052653
- MYC: ExTRI2, HTRI, Pavlidis2021, DoRothEA_A (2 up, 1 down); PMID 19522008, 22951020, 34636746
- ARRDC4: DoRothEA_A; PMID 22951020
- MITF (melanocyte inducing transcription factor): ExTRI2 (2 up, 0 down); PMID 29277702, 26972050
- PLSCR2: DoRothEA_A; PMID 22951020
- FLT4: ExTRI2; PMID 29666442
- EMCN: ExTRI2, NTNU Curated (3 up, 0 down); PMID 21666600
- CDH5: ExTRI2; PMID 31582413
- DIO2: Pavlidis2021; PMID 26571013
- BCL2: ExTRI2; PMID 31378673
- TRH (thyrotropin releasing hormone): ExTRI2, SIGNOR (6 up, 1 down); PMID 33201916, 7208958, 34576178, 6552249
- ICAM1: ExTRI2, GOA; PMID 27780851
- QRSL1: ExTRI2; PMID 1370462, 28655875, 27235756
- GFI1: ExTRI2, NTNU Curated (2 up, 0 down); PMID 20516218, 24014243
- CDH1: ExTRI2; PMID 33547048, 33547049
- CBFA2T3: ExTRI2; PMID 19941826
- NKX6-1: ExTRI2; PMID 21472823
- MECOM: ExTRI2 (6 up, 0 down); PMID 33980539, 28781278, 28630119, 32330245, 26601269, 31820561, 24703906
- ADRA2B: ExTRI2; PMID 10926935
- WDR77: ExTRI2; PMID 27274086
- CGA: NTNU Curated; PMID 21533184
- BHLHE40: ExTRI2; PMID 29277702
- MS4A2: ExTRI2, TRRUST, NTNU Curated, Pavlidis2021, DoRothEA_A (10 up, 0 down); PMID 24639354, 31501274
- AR (androgen receptor): ExTRI2, TRRUST, NTNU Curated, DoRothEA_A (12 up, 0 down); PMID 24423874, 34636746, 31296150, 33586682, 19684615, 32094298, 30833300, 35203681 and 3 more
- CCRL2: DoRothEA_A; PMID 22951020
- MAFK: TFactS
- LMO2: ExTRI2; PMID 19171877
- GATA3: ExTRI2 (4 up, 1 down); PMID 27259979, 16543408, 27789623, 10357893, 10556076, 11283251
- CXCL2: ExTRI2 (2 up, 0 down); PMID 27545880
- PPP1R13L: ExTRI2; PMID 23815896
- HMGB1: ExTRI2, DoRothEA_A (3 up, 0 down); PMID 22951020, 37907644
- FSHB (follicle stimulating hormone subunit beta): ExTRI2 (3 up, 0 down); PMID 10554315, 35643321
- STAT5B: ExTRI2; PMID 35181392
- STMN1: ExTRI2; PMID 23000483
- ANGPT2: ExTRI2, TRRUST, NTNU Curated, DoRothEA_A (3 up, 0 down); PMID 22792348, 35508511, 18720385
- TH (tyrosine hydroxylase): ExTRI2; PMID 20374418
- TIPE1: DoRothEA_A; PMID 22951020
- IL1B: ExTRI2 (4 up, 0 down); PMID 23940812, 27545880
- SNCA: ExTRI2, GEREDB, NTNU Curated (2 up, 0 down); PMID 18669654, 19864173, 21699982, 32867562, 29589201, 25789207, 26002080, 29570792
- AHRR: ExTRI2; PMID 29277702
- TSHB: ExTRI2, TRRUST, SIGNOR, NTNU Curated, Pavlidis2021 (30 up, 6 down); PMID 17244762, 9305891, 12385825, 19103719, 20838640, 21533184, 16396960, 18594277 and 10 more
- NOS3: ExTRI2, TRRUST, NTNU Curated, DoRothEA_A (6 up, 1 down); PMID 10713142, 34233447
- MICB: Pavlidis2021; PMID 27528231
- AHR: ExTRI2; PMID 29277702
- GDF15: ExTRI2; PMID 36049542
- IL33R: ExTRI2, TRRUST, NTNU Curated, DoRothEA_A (3 up, 0 down); PMID 22865859, 35025767
- SAMD14: ExTRI2; PMID 32241909
- GATA1 (GATA binding protein 1): ExTRI2, TRRUST, TFactS, SIGNOR, GEREDB, Pavlidis2021, DoRothEA_A (14 up, 4 down); PMID 23071749, 19279013, 12432220, 21853041, 27347333, 27235756, 28069743, 20216212 and 7 more
- TPSB2: ExTRI2; PMID 31533351
- CD274: ExTRI2 (2 up, 0 down); PMID 32493985, 37474525, 35922063
- HTR5A: DoRothEA_A; PMID 22951020
- CYP2C19: ExTRI2, GEREDB, NTNU Curated, Pavlidis2021 (5 up, 0 down); PMID 20206639
- ICAM4: DoRothEA_A; PMID 22951020
- EZH1 (enhancer of zeste 1 polycomb repressive complex 2 subunit): ExTRI2; PMID 25578878
- TAC1: TFactS, GEREDB; PMID 15123623
- PGR: ExTRI2 (3 up, 0 down); PMID 27783953, 37972693
- BAG3: ExTRI2; PMID 35087776
- SEMA3C: ExTRI2; PMID 28038451
- AQP2 (aquaporin 2): ExTRI2, NTNU Curated (4 up, 0 down); PMID 24636993, 36328098
- TPSAB1 (tryptase alpha/beta 1): ExTRI2; PMID 31533351
- HBE1: ExTRI2, GEREDB (2 up, 0 down); PMID 11167015
- GPR146: DoRothEA_A; PMID 22951020
- GATA2: SIGNOR, NTNU Curated (2 up, 0 down); PMID 27545880, 20216212
- FCER1G: NTNU Curated; PMID 24639354
- SKOR2: ExTRI2 (2 up, 0 down); PMID 35815619
- VWA5A: DoRothEA_A; PMID 22951020
- IL10: ExTRI2 (2 up, 0 down); PMID 25772624, 21471310
- RNASE2: ExTRI2, HTRI, Pavlidis2021 (4 up, 0 down); PMID 19279013
- CDX2: NTNU Curated; PMID 21606631
- PRL: ExTRI2 (12 up, 1 down); PMID 19357811, 10906066, 9043071, 7720565, 37972693, 16133148
- MYCN: ExTRI2; PMID 25907033
- MIR221 (microRNA 221): ExTRI2; PMID 27780851
- GFI1B: ExTRI2, HTRI, NTNU Curated; PMID 19522008
- OLR1: ExTRI2; PMID 10085242
- TP53: ExTRI2, NTNU Curated, Pavlidis2021 (8 up, 0 down); PMID 22178888, 37929990, 34592889
- PPP1R15A: ExTRI2, DoRothEA_A (2 up, 0 down); PMID 22951020, 35326649
- POMC: ExTRI2 (2 up, 0 down); PMID 29275211
- IL5: ExTRI2, CytReg (3 up, 1 down); PMID 7791790, 17687519, 26361334
- EDN1: ExTRI2, GOA, NTNU Curated (9 up, 1 down); PMID 11278891, 1370462, 21533184, 7623817, 9809984, 10976773, 12750312, 28680581
- DAB2: ExTRI2; PMID 16024609
- NOTCH3: ExTRI2 (2 up, 0 down); PMID 35534193
- TCF3: ExTRI2; PMID 23000483
- MS4A1: ExTRI2; PMID 24639354
- TFRC: ExTRI2, GEREDB (2 up, 0 down); PMID 16867900
- PSD4: DoRothEA_A; PMID 22951020
- NGB: ExTRI2; PMID 27651453
- RET: ExTRI2 (2 up, 0 down); PMID 31313802, 34782358, 27693352
- FEV: ExTRI2; PMID 14973276
- EZH2: ExTRI2; PMID 38067298
- PDCD1LG2: ExTRI2; PMID 32493985

Repressed targets (50):
- ADORA1 (adenosine A1 receptor): ExTRI2; PMID 35535903
- APEX1 (apurinic/apyrimidinic endodeoxyribonuclease 1): DoRothEA_A
- ASAH2 (N-acylsphingosine amidohydrolase 2): ExTRI2, NTNU Curated (1 up, 1 down); PMID 22451680
- AZGP1 (alpha-2-glycoprotein 1, zinc-binding): ExTRI2, NTNU Curated (0 up, 2 down); PMID 19684615
- CANX (calnexin): ExTRI2; PMID 31422285
- CCL2 (C-C motif chemokine ligand 2): ExTRI2; PMID 15837948
- CCM2 (CCM2 scaffold protein): DoRothEA_A
- CCND3 (cyclin D3): ExTRI2; PMID 19168794
- CCR7 (C-C motif chemokine receptor 7): ExTRI2; PMID 31504210
- CDC6 (cell division cycle 6): ExTRI2; PMID 37507762
- CDK4 (cyclin dependent kinase 4): ExTRI2; PMID 19168794
- CDK6 (cyclin dependent kinase 6): ExTRI2; PMID 19168794
- CEBPA (CCAAT enhancer binding protein alpha): ExTRI2, GEREDB (3 up, 5 down); PMID 19620289, 26972050, 25855601, 18463231, 25938608, 36514338
- CUL1 (cullin 1): ExTRI2 (0 up, 2 down); PMID 12393444
- CXCL8 (C-X-C motif chemokine ligand 8): ExTRI2 (0 up, 4 down); PMID 29966605
- CYBB (cytochrome b-245 beta chain): ExTRI2, HTRI, TRRUST, SIGNOR, GEREDB, DoRothEA_A (0 up, 5 down); PMID 10734088
- DRC8 (dynein regulatory complex subunit 8): DoRothEA_A
- EPHB2 (EPH receptor B2): ExTRI2; PMID 18308945
- EPO (erythropoietin): ExTRI2, HTRI, TRRUST, TFactS, NTNU Curated, DoRothEA_A (2 up, 22 down); PMID 8677751, 20100814, 12223449, 16684536, 11169463, 21078592, 12734640, 10961869 and 7 more
- GATA6 (GATA binding protein 6): ExTRI2 (0 up, 5 down); PMID 29106391, 37972693
- GNRHR (gonadotropin releasing hormone receptor): ExTRI2, TFactS, NTNU Curated (1 up, 3 down); PMID 20100814, 23211524
- GOT2 (glutamic-oxaloacetic transaminase 2): ExTRI2; PMID 37537343
- GULP1 (GULP PTB domain containing engulfment adaptor 1): DoRothEA_A
- HBB (hemoglobin subunit beta): ExTRI2; PMID 12548806, 27073918
- HDC (histidine decarboxylase): ExTRI2 (0 up, 2 down); PMID 29277702, 35052608
- HSD17B1 (hydroxysteroid 17-beta dehydrogenase 1): TFactS; PMID 20100814
- IL13 (interleukin 13): ExTRI2, CytReg, Pavlidis2021 (3 up, 3 down); PMID 15494506, 15229217, 25801432, 33188077
- IRF8 (interferon regulatory factor 8): ExTRI2 (0 up, 2 down); PMID 37254854, 35008108
- ITGAM (integrin subunit alpha M): ExTRI2; PMID 25855601
- LIF (LIF interleukin 6 family cytokine): ExTRI2 (1 up, 1 down); PMID 37972693
- MBP (myelin basic protein): ExTRI2, NTNU Curated (4 up, 5 down); PMID 9558404, 10438731
- MDH2 (malate dehydrogenase 2): ExTRI2; PMID 37537343
- MIR181C (microRNA 181c): ExTRI2 (0 up, 3 down); PMID 34270823
- MIR200B (microRNA 200b): ExTRI2; PMID 22499991
- PF4 (platelet factor 4): GEREDB; PMID 8288642
- PNPLA8 (patatin like domain 8, phospholipase A2): DoRothEA_A
- PPARG (peroxisome proliferator activated receptor gamma): ExTRI2, HTRI, TRRUST, TFactS, SIGNOR, NTNU Curated, DoRothEA_A (1 up, 11 down); PMID 15896659, 19772889, 18522800, 29197497, 27709831, 15632071, 25305367, 27669202
- PRG2 (proteoglycan 2, pro eosinophil major basic protein): TRRUST, NTNU Curated (1 up, 1 down); PMID 10438731, 9558404
- PTEN (phosphatase and tensin homolog): ExTRI2, NTNU Curated (0 up, 7 down); PMID 22021428
- PTPA (protein phosphatase 2 phosphatase activator): ExTRI2; PMID 28903318
- RGN (regucalcin): ExTRI2; PMID 18442420
- SGK1 (serum/glucocorticoid regulated kinase 1): DoRothEA_A
- SKP2 (S-phase kinase associated protein 2): ExTRI2, GEREDB (0 up, 3 down); PMID 12393444
- SMARCA2 (SWI/SNF related BAF chromatin remodeling complex subunit ATPase 2): NTNU Curated; PMID 18082132
- SPACA6 (sperm acrosome associated 6): ExTRI2; PMID 30221399
- SPI1 (Spi-1 proto-oncogene): ExTRI2, TRRUST, SIGNOR, GEREDB, NTNU Curated (3 up, 4 down); PMID 19620289, 24583263, 19491391, 16254139, 26246892
- SPRED1 (sprouty related EVH1 domain containing 1): ExTRI2; PMID 27780851
- TGFB1 (transforming growth factor beta 1): ExTRI2 (2 up, 1 down); PMID 37550764, 24509415
- TGFB2 (transforming growth factor beta 2): DoRothEA_A
- TRIM29 (tripartite motif containing 29): ExTRI2; PMID 33495406

Targets with no sign in the literature, given a positive sign by the database's default rules (63):
- ACKR1 (atypical chemokine receptor 1 (Duffy blood group)): DoRothEA_A
- ADH1C (alcohol dehydrogenase 1C (class I), gamma polypeptide): GEREDB; PMID 16153155
- ADTRP (androgen dependent TFPI regulating protein): ExTRI2; PMID 33856550
- AKT1 (AKT serine/threonine kinase 1): ExTRI2; PMID 35414507
- ANTXR1 (ANTXR cell adhesion molecule 1): ExTRI2; PMID 32774719
- BCL2L1 (BCL2 like 1): ExTRI2; PMID 17255359
- BHLHA15 (basic helix-loop-helix family member a15): GEREDB; PMID 20610488
- CCL3 (C-C motif chemokine ligand 3): ExTRI2; PMID 12560229
- CDKN1A (cyclin dependent kinase inhibitor 1A): ExTRI2, GEREDB; PMID 12393444
- CDKN1B (cyclin dependent kinase inhibitor 1B): ExTRI2, GEREDB; PMID 12393444
- CEBPB (CCAAT enhancer binding protein beta): ExTRI2, NTNU Curated; PMID 23065276
- CKB (creatine kinase B): ExTRI2; PMID 25490397
- CYP19A1 (cytochrome P450 family 19 subfamily A member 1): ExTRI2, GEREDB, NTNU Curated; PMID 12351690, 14623514
- DDIT4 (DNA damage inducible transcript 4): ExTRI2; PMID 36444820
- DLL4 (delta like canonical Notch ligand 4): ExTRI2; PMID 35508511
- DPYSL2 (dihydropyrimidinase like 2): TRRUST, DoRothEA_A; PMID 15207709
- EDNRA (endothelin receptor type A): ExTRI2; PMID 23592430
- EDNRB (endothelin receptor type B): ExTRI2, GEREDB; PMID 11093771, 31313802
- EGFL7 (EGF like domain multiple 7): ExTRI2, GEREDB, NTNU Curated; PMID 20808444
- ELAVL2 (ELAV like RNA binding protein 2): ExTRI2; PMID 35118903, 35923698
- ELMO1 (engulfment and cell motility 1): DoRothEA_A
- ETS1 (ETS proto-oncogene 1, transcription factor): ExTRI2; PMID 27780851
- FAT4 (FAT atypical cadherin 4): ExTRI2; PMID 32182215
- FGF21 (fibroblast growth factor 21): ExTRI2; PMID 35414507
- FOXC2 (forkhead box C2): ExTRI2; PMID 26214523
- GHR (growth hormone receptor): ExTRI2; PMID 37404805
- GPD1 (glycerol-3-phosphate dehydrogenase 1): ExTRI2; PMID 36275896
- HBA1 (hemoglobin subunit alpha 1): NTNU Curated; PMID 16151640
- HBA2 (hemoglobin subunit alpha 2): ExTRI2; PMID 16867900
- HCRTR2 (hypocretin receptor 2): HTRI, Pavlidis2021; PMID 20156195
- HHEX (hematopoietically expressed homeobox): ExTRI2, GEREDB; PMID 15047729, 28189604
- HLA-F (major histocompatibility complex, class I, F): ExTRI2; PMID 30245028
- HOXB4 (homeobox B4): ExTRI2; PMID 23028422
- HSP90AA1 (heat shock protein 90 alpha family class A member 1): ExTRI2; PMID 38166541
- HSPA8 (heat shock protein family A (Hsp70) member 8): ExTRI2; PMID 38166541
- IKZF1 (IKAROS family zinc finger 1): ExTRI2; PMID 23335373
- KLF6 (KLF transcription factor 6): ExTRI2; PMID 35621105
- LINC00891 (long independently transcribed non-coding RNA 891): ExTRI2; PMID 35538035
- MGAT5 (alpha-1,6-mannosylglycoprotein 6-beta-N-acetylglucosaminyltransferase): ExTRI2; PMID 33579350
- MIR126 (microRNA 126): ExTRI2; PMID 27780851, 31582413, 30659233
- MIR27A (microRNA 27a): ExTRI2; PMID 24049083
- MMP13 (matrix metallopeptidase 13): ExTRI2; PMID 33513878
- MMP14 (matrix metallopeptidase 14): ExTRI2; PMID 33513878
- NFE2 (nuclear factor, erythroid 2): ExTRI2, NTNU Curated; PMID 16763211, 28584094
- NRP2 (neuropilin 2): ExTRI2, NTNU Curated; PMID 23892628, 35028975, 36764279
- PARP1 (poly(ADP-ribose) polymerase 1): ExTRI2; PMID 32757651
- PCSK1 (proprotein convertase subtilisin/kexin type 1): ExTRI2; PMID 38084892
- PROP1 (PROP paired-like homeobox 1): ExTRI2; PMID 18594277
- PROX1 (prospero homeobox 1): ExTRI2; PMID 26214525
- RAB7B (RAB7B, member RAS oncogene family): ExTRI2; PMID 33193444
- RCAN1 (regulator of calcineurin 1): GEREDB; PMID 15448146
- RGS18 (regulator of G protein signaling 18): ExTRI2; PMID 17339418
- RNF41 (ring finger protein 41): ExTRI2; PMID 11358394
- SERPINB3 (serpin family B member 3): ExTRI2; PMID 23199842
- SMAD6 (SMAD family member 6): ExTRI2; PMID 21576367
- SOD1 (superoxide dismutase 1): ExTRI2; PMID 38166541
- SOX17 (SRY-box transcription factor 17): ExTRI2; PMID 30356064
- ST3GAL2 (ST3 beta-galactoside alpha-2,3-sialyltransferase 2): ExTRI2; PMID 35168327
- ST3GAL4 (ST3 beta-galactoside alpha-2,3-sialyltransferase 4): ExTRI2; PMID 33579350
- ST8SIA1 (ST8 alpha-N-acetyl-neuraminide alpha-2,8-sialyltransferase 1): ExTRI2; PMID 35168327
- TFPI (tissue factor pathway inhibitor): ExTRI2; PMID 17479196
- TP63 (tumor protein p63): ExTRI2; PMID 26297502
- VEGFA (vascular endothelial growth factor A): ExTRI2; PMID 37404805
